Organism: Homo sapiens

Subunits
B-cell lymphoma 6 protein (BCL6, UniProt P41182). Transcriptional repressor mainly required for germinal center (GC) formation and antibody affinity maturation which has different mechanisms of action specific to the lineage and biological functions. Forms complexes with different corepressors and histone deacetylases to repress the transcriptional expression of different subsets of target genes. Represses its target genes by binding directly to the DNA sequence 5'-TTCCTAGAA-3' (BCL6-binding site) or indirectly by repressing the transcriptional activity of transcription factors. In GC B-cells, represses genes that function in differentiation, inflammation, apoptosis and cell cycle control, also autoregulates its transcriptional expression and up-regulates, indirectly, the expression of some genes important for GC reactions, such as AICDA, through the repression of microRNAs expression, like miR155. An important function is to allow GC B-cells to proliferate very rapidly in response to T-cell dependent antigens and tolerate the physiological DNA breaks required for immunglobulin class switch recombination and somatic hypermutation without inducing a p53/TP53-dependent apoptotic response. In follicular helper CD4(+) T-cells (T(FH) cells), promotes the expression of T(FH)-related genes but inhibits the differentiation of T(H)1, T(H)2 and T(H)17 cells. Also required for the establishment and maintenance of immunological memory for both T- and B-cells. Suppresses macrophage proliferation through competition with STAT5 for STAT-binding motifs binding on certain target genes, such as CCL2 and CCND2. In response to genotoxic stress, controls cell cycle arrest in GC B-cells in both p53/TP53-dependedent and -independent manners. Besides, also controls neurogenesis through the alteration of the composition of NOTCH-dependent transcriptional complexes at selective NOTCH targets, such as HES5, including the recruitment of the deacetylase SIRT1 and resulting in an epigenetic silencing leading to neuronal differentiation.
Chromodomain-helicase-DNA-binding protein 4 (CHD4, UniProt Q14839), EC 3.6.4.12. Component of the histone deacetylase NuRD complex which participates in the remodeling of chromatin by deacetylating histones.
Histone deacetylase 1 (HDAC1, UniProt Q13547), EC 3.5.1.98. Responsible for the deacetylation of lysine residues on the N-terminal part of the core histones (H2A, H2B, H3 and H4). Histone deacetylation gives a tag for epigenetic repression and plays an important role in transcriptional regulation, cell cycle progression and developmental events. Histone deacetylases act via the formation of large multiprotein complexes. Deacetylates SP proteins, SP1 and SP3, and regulates their function. Component of the BRG1-RB1-HDAC1 complex, which negatively regulates the CREST-mediated transcription in resting neurons. Upon calcium stimulation, HDAC1 is released from the complex and CREBBP is recruited, which facilitates transcriptional activation. Deacetylates TSHZ3 and regulates its transcriptional repressor activity. Deacetylates 'Lys-310' in RELA and thereby inhibits the transcriptional activity of NF-kappa-B. Deacetylates NR1D2 and abrogates the effect of KAT5-mediated relieving of NR1D2 transcription repression activity. Component of a RCOR/GFI/KDM1A/HDAC complex that suppresses, via histone deacetylase (HDAC) recruitment, a number of genes implicated in multilineage blood cell development. Involved in CIART-mediated transcriptional repression of the circadian transcriptional activator: CLOCK-ARNTL/BMAL1 heterodimer. Required for the transcriptional repression of circadian target genes, such as PER1, mediated by the large PER complex or CRY1 through histone deacetylation.
Methyl-CpG-binding domain protein 3 (MBD3, UniProt O95983). Acts as transcriptional repressor and plays a role in gene silencing. Does not bind to DNA by itself (PubMed:12124384). Binds to DNA with a preference for sites containing methylated CpG dinucleotides (in vitro). Binds to a lesser degree DNA containing unmethylated CpG dinucleotides (PubMed:24307175). Recruits histone deacetylases and DNA methyltransferases.
Metastasis-associated protein MTA3 (MTA3, UniProt Q9BTC8). Plays a role in maintenance of the normal epithelial architecture through the repression of SNAI1 transcription in a histone deacetylase-dependent manner, and thus the regulation of E-cadherin levels. Contributes to transcriptional repression by BCL6.

Enzyme or complex: Mi2/NuRD-BCL6-MTA3 complex